SynGO synapse annotation of Flrt3
Organism: Mus musculus
Type: Gene Ontology causal activity model
Rationale: "FLRT3-myc was found in dendrites in puncta that partially colocalized with glutamatergic but not GABAergic synapses (Figure 2C and S2C). Together, these results suggest that FLRT3 is a postsynaptic protein of glutamatergic synapses." figure 2c; "In dissociated hippocampal neurons, FLRT3-myc (green) localizes to dendrites in a punctate fashion, partially colocalizes with the postsynaptic marker PSD95 (red), and is closely associated with presynaptic VGluT1 puncta (blue)" note; we annotated against "integral component of membrane" as the protein has a TMM (protein name; Leucine-rich repeat transmembrane protein FLRT3).. Experimental description: from Supplemental Experimental Procedures; "Hippocampal neurons were cultured from P0 Long-Evans rats (Charles River) and plated on poly-D-lysine (Millipore), and laminin (Invitrogen) coated chamber slides (Nalge Nunc International)." Overexpressed protein: "Full-length cDNAs encoding mouse Flrt1, Flrt2, Flrt3, and Lphn3 (accession numbers BC070403, BC096471, BC052043, and BC088989, respectively) and a partial Lphn1 cDNA (BC085138) were purchased from Thermo Scientific/Open Biosystems" 11/12/2017 Pim - Because the most important data is obtained with the overexpressed mouse protein, I use mouse as selected species.
Gene products: Flrt3

Annotated activities:
1. activity of Flrt3 [PMID 22405201]
   occurs in: postsynaptic membrane (part of glutamatergic synapse (part of hippocampal formation)) [PMID 22405201]